Compound: Bethanechol chloride
KEGG compound C08202

Properties
- Formula: C7H17N2O2. Cl
- Exact mass: 196.0979
- Mol weight: 196.67

Comment
- Same as: D01000

Cross-references
- CAS: 590-63-6
- PubChem: 10401
